MAPK8 (mitogen-activated protein kinase 8)
Homo sapiens, PhosphoSitePlus kinase-substrate dataset

Notation: residue and position, then seven residues on each side, with modifiable residues in lower case

Substrates (91):
- RXRA (retinoid X receptor alpha): S260 NMGLNPssPNDPVtN in Hormone_recep (in vivo)
- DIABLO (diablo IAP-binding mitochondrial protein): S6 __MAALKsWLsRsVt (in vivo and in vitro); S9 AALKsWLsRsVtSFF in Smac_DIABLO (in vivo and in vitro)
- AR (androgen receptor): S651 GEASSTTsPTEETTQ (in vivo and in vitro)
- SARM1 (sterile alpha and TIR motif containing 1): S548 AAREMLHsPLPCTGG (in vivo and in vitro)
- JUND (JunD proto-oncogene, AP-1 transcription factor subunit): S100 LGLLkLAsPELERLI in Jun (in vitro)
- GLI2 (GLI family zinc finger 2): T1546 QNSSRLTtPRNSLTL (in vivo and in vitro)
- NFATC4 (nuclear factor of activated T cells 4): S217 GLGsPLPsPRAsPRP (in vitro); S213 ASRFGLGsPLPsPRA (in vitro); S217 GLGsPLPsPRAsPRP (in vivo, mouse kinase); S213 ASRFGLGsPLPsPRA (in vivo, mouse kinase)
- LIMD1 (LIM domain containing 1): S277 RVsPGLPsPNLENGA (in vivo and in vitro); S272 TASsQRVsPGLPsPN (in vivo and in vitro); S421 LGSVLLDsPssPRVr (in vivo and in vitro); S424 VLLDsPssPRVrLPC (in vivo and in vitro)
- ARHGAP8 (Rho GTPase activating protein 8): S455 tKPtLPPsPLMAARR (in vivo and in vitro)
- NOS3 (nitric oxide synthase 3): S114 RKLQGRPsPGPPAPE (in vivo and in vitro)
- ATF2 (activating transcription factor 2): T69 sVIVADQtPtPtRFL (in vivo and in vitro); T71 IVADQtPtPtRFLkN (in vivo and in vitro); S90 GLFNELAsPFENEFk (in vivo and in vitro); T71 IVADQtPtPtRFLkN (in vitro, mouse kinase)
- SYT4 (synaptotagmin 4): S135 EGEKESVsPESLKSS (in vivo and in vitro)
- CDC25B (cell division cycle 25B): S103 GLCMDsPsPMDPHMA in M-inducer_phosp (in vivo and in vitro); S101 DAGLCMDsPsPMDPH in M-inducer_phosp (in vivo and in vitro)
- SFN (stratifin): S186 FHYEIANsPEEAISL in 14-3-3 (in vivo and in vitro)
- RPTOR (regulatory associated protein of MTOR complex 1): S696 EKNyALPsPAttEGG (in vivo and in vitro); S863 LtQsAPAsPtNkGVH (in vivo and in vitro); T706 ttEGGsLtPVRDsPC (in vivo and in vitro)
- FOXO4 (forkhead box O4): T451 PIPKALGtPVLtPPt (in vivo and in vitro); T455 ALGtPVLtPPtEAAS (in vivo and in vitro); T227 PAPPEGAtPTsPVGH (in vivo and in vitro); S230 PEGAtPTsPVGHFAK (in vitro)
- BMAL1 (basic helix-loop-helix ARNT like 1): S592 DNDQGSSsPSNDEAA (in vivo, mouse kinase); S520 SPSSCGSsPLNITSt (in vivo, mouse kinase); T527 sPLNITStPPPDASS (in vivo, mouse kinase)
- EEF1A2 (eukaryotic translation elongation factor 1 alpha 2): S358 GQISAGYsPVIDCHT in GTP_EFTU_D3 (in vitro); S205 GDNMLEPsPNMPWFK in GTP_EFTU (in vitro); S358 GQISAGYsPVIDCHT in GTP_EFTU_D3 (in vivo, mouse kinase); S205 GDNMLEPsPNMPWFK in GTP_EFTU (in vivo, mouse kinase)
- AIMP1 (aminoacyl tRNA synthetase complex interacting multifunctional protein 1): S140 KKEKkQQsIAGsADS (in vivo and in vitro)
- NCOA3 (nuclear receptor coactivator 3): S860 NRAVsLDsPVsVGss (in vitro); S543 SLLSTLSsPGPKLDN in NCOA_u2 (in vitro); T24 KRKLPCDtPGQGLtC (in vitro); S867 sPVsVGssPPVKNIS (in vitro); S505 SPVAGVHsPMAsSGN in NCOA_u2 (in vitro)
- APP (amyloid beta precursor protein): T668 VEVDAAVtPEERHLs in APP_amyloid (in vivo and in vitro)
- SREBF1 (sterol regulatory element binding transcription factor 1): S117 YPSMPAFsPGPGIkE (in vivo and in vitro); T81 SPPQPAPtPLKMYPS (in vitro); S93 YPSMPAFsPGPGIKE (in vitro)
- GRB7 (growth factor receptor bound protein 7): S194 KyELFKssPHSLFPE (in vivo)
- PKM (pyruvate kinase M1/2): T365 CIMLSGEtAKGDyPL in PK (in vitro)
- STMN2 (stathmin 2): S73 EAPRTLAsPKKkDLs in Stathmin (in vitro)
- STMN3 (stathmin 3): S60 sFEVILksPSDLsPE in Stathmin (in vitro)
- NFATC1 (nuclear factor of activated T cells 1): S172 YRDPsCLsPASSLSS (in vitro)
- DGCR8 (DGCR8 microprocessor complex subunit): S153 AECGLLLsPVSGDVH (in vivo and in vitro)
- BCL2 (BCL2 apoptosis regulator): S87 AAAGPALsPVPPVVH (in vivo and in vitro); S70 RDPVARtsPLQtPAA (in vivo and in vitro); T69 SRDPVARtsPLQtPA (in vivo)
- APLP2 (amyloid beta precursor like protein 2): T736 VEVDPMLtPEERHLN in APP_amyloid (in vivo and in vitro)
- BCL2L1 (BCL2 like 1): T115 LTSQLHItPGTAYQS in Bcl-2 (in vivo); S62 PSWHLADsPAVNGAT (in vivo and in vitro); T47 GTESEMEtPsAINGN (in vivo)
- BID (BH3 interacting domain death agonist): T59 EGyDELQtDGNRsSH in BID (in vivo and in vitro)
- KRT8 (keratin 8): S74 tVNQsLLsPLVLEVD in Keratin_2_head (in vitro); S432 sAyGGLtsPGLsysL (in vivo)
- BCL2L11 (BCL2 like 11): S58 DKSTQtPsPPCQAFN (in vivo and in vitro); S44 QTEPQDRsPAPMSCD (in vivo and in vitro); T56 SCDKSTQtPsPPCQA (in vivo and in vitro)
- YAP1 (Yes1 associated transcriptional regulator): T154 VVSGPAAtPTAQHLR (in vitro); S317 GTQNPVSsPGMSQEL (in vitro); T362 SSySVPRtPDDFLNS (in vivo and in vitro)
- ELAVL1 (ELAV like RNA binding protein 1): S221 QAQrFrFsPMGVDHM (in vivo)
- RARA (retinoic acid receptor alpha): S461 RSSPATHsP______ (in vivo and in vitro); T181 CSESYTLtPEVGELI (in vivo and in vitro); S445 APPPGSCsPSLSPSS (in vivo and in vitro)
- MYC (MYC proto-oncogene, bHLH transcription factor): S86 sRRsGLCsPSyVAVt in Myc_N (in vivo and in vitro); S77 LLPtPPLsPsRRsGL in Myc_N (in vivo and in vitro)
- NFE2 (nuclear factor, erythroid 2): S346 DESGNSYsPEEYALQ (in vivo and in vitro); S157 LNYSDAEsLELEGTE (in vivo and in vitro)
- STAT3 (signal transducer and activator of transcription 3): S727 NtIDLPMsPrTLDSL (in vivo and in vitro)
- STK4 (serine/threonine kinase 4): S82 SIMQQCDsPHVVKYY in Pkinase (in vivo and in vitro)
- JUNB (JunB proto-oncogene, AP-1 transcription factor subunit): T102 SNGVITTtPtPPGQy in Jun (in vitro); T104 GVITTtPtPPGQyFy in Jun (in vitro); T102 SNGVITTtPtPPGQy in Jun (in vivo, mouse kinase); T104 GVITTtPtPPGQyFy in Jun (in vivo, mouse kinase)
- NFE2L2 (NFE2 like bZIP transcription factor 2): S408 GDMVQPLsPSQGQST (in vivo); S577 DEDGkPysPSEYSLQ (in vivo); S215 VETTMVPsPEAKLTE (in vivo)
- TP63 (tumor protein p63): S51 TQtNEFLsPEVFQHI (in vivo)
- RBM17 (RNA binding motif protein 17): S222 EEQDRPRsPtGPsNs (in vitro); T71 DDrQIVDtPPHVAAG (in vitro)
- BMF (Bcl2 modifying factor): S74 DKATQTLsPAsPSQG in BMF (in vitro)
- RPS6KB1 (ribosomal protein S6 kinase B1): S434 sFEPKIRsPRRFIGs (in vitro, mouse kinase)
- NLRP3 (NLR family pyrin domain containing 3): S198 GKTKTCEsPVSPIKM in FISNA (in vivo and in vitro)
- PXN (paxillin): S178 PPLPGALsPLyGVPE in Paxillin (in vivo and in vitro)
- SP1 (Sp1 transcription factor): T278 SVSAATLtPSSQAVT (in vivo and in vitro); T739 sEGSGtAtPSALITT (in vivo and in vitro)
- TWIST1 (twist family bHLH transcription factor 1): S68 GGGDEPGsPAQGkRG (in vivo and in vitro)
- ELF4 (E74 like ETS transcription factor 4): S641 SGSLLTRsPtPAPFs (in vivo and in vitro)
- IRF3 (interferon regulatory factor 3): S173 PCPQPLRsPsLDNPt (in vivo and in vitro)
- ATN1 (atrophin 1): S739 EEyETPEsPVPPARs in Atrophin-1 (in vitro)
- CDC25C (cell division cycle 25C): S168 SEMKyLGsPIttVPK (in vivo)
- MARCKS (myristoylated alanine rich protein kinase C substrate): S46 VKVNGDAsPAAAEsG in MARCKS (in vitro)
- NR4A1 (nuclear receptor subfamily 4 group A member 1): S95 TSSSSATsPASASFk (in vivo and in vitro)
- MCL1 (MCL1 apoptosis regulator, BCL2 family member): S64 IGGSAGAsPPStLtP (in vitro); S121 PAADAIMsPEEELDG (in vivo); T163 tDGsLPstPPPAEEE (in vivo)
- SND1 (staphylococcal nuclease and tudor domain containing 1): T103 CFtIENktPQGrEyG in SNase (in vivo and in vitro)
- OSBP2 (oxysterol binding protein 2): S762 ECSKVMHssPssPsS in Oxysterol_BP (in vitro); S766 VMHssPssPsSDGKQ in Oxysterol_BP (in vitro); S768 HssPssPsSDGKQKT in Oxysterol_BP (in vitro); S763 CSKVMHssPssPsSD in Oxysterol_BP (in vitro)
- CDKN1A (cyclin dependent kinase inhibitor 1A): S98 GGRRPGTsPALLQGT (in vitro); S130 sGEQAEGsPGGPGDs (in vivo and in vitro); T57 NFDFVtEtPLEGDFA in CDI (in vitro)
- DCP1A (decapping mRNA 1A): S315 PtytIPLsPVLsPtL (in vivo and in vitro)
- MAPK8IP1 (mitogen-activated protein kinase 8 interacting protein 1): T205 PLKtGEQtPPHEHIC (in vitro); T103 LIDAtGDtPGAEDDE (in vivo and in vitro)
- PIN1 (peptidylprolyl cis/trans isomerase, NIMA-interacting 1): S115 sQFSDCssAkARGDL in Rotamase (in vivo and in vitro)
- IRS1 (insulin receptor substrate 1): S312 tEsItAtsPAsMVGG (in vivo)
- EIF4ENIF1 (eukaryotic translation initiation factor 4E nuclear import factor 1): S513 NLEsHLMsPAEIPGQ in EIF4E-T (in vivo and in vitro); S301 DAVLPEQsPGDFDFN in EIF4E-T (in vivo and in vitro); S693 ASITSMLsPSFTPTS in EIF4E-T (in vivo and in vitro); S752 PsADRDssPttNSkL (in vivo and in vitro); S587 yLrPrIPsPIGFtPG in EIF4E-T (in vivo and in vitro); S374 GLEQAILsPGQNsGN in EIF4E-T (in vivo and in vitro)
- DCX (doublecortin): T331 SKQsPIStPTsPGSL (in vivo, rat kinase); T321 TSSSQLStPKSKQsP (in vivo, rat kinase); S334 sPIStPTsPGSLRkH (in vivo, rat kinase)
- TAB1 (TGF-beta activated kinase 1 (MAP3K7) binding protein 1): S438 tPTLTNQsPTLtLQS (in vivo and in vitro)
- WDR62 (WD repeat domain 62): T1053 PsssLPQtPEQEKFL (in vivo and in vitro)
- TP53 (tumor protein p53): T81 APAPAAPtPAAPAPA (in vivo and in vitro); S20 PLsQEtFsDLWkLLP in P53_TAD (in vivo and in vitro)
- HNRNPK (heterogeneous nuclear ribonucleoprotein K): S353 DSAIDTWsPSEWQMA (in vitro); S216 ILDLIsEsPIkGRAQ (in vitro)
- LAT (linker for activation of T cells): T155 PSAPALStPGIRDSA in LAT (in vivo and in vitro)
- CDT1 (chromatin licensing and DNA replication factor 1): S391 LRSAAPssPGsPrPA (in vivo); T402 PrPALPAtPPAtPPA (in vivo); S411 PAtPPAAsPsALkGV (in vivo); T29 PPkLACRtPsPARPA (in vivo); S491 GSCCTIMsPGEMEKH in CDT1_C (in vivo); T406 LPAtPPAtPPAAsPs (in vivo)
- CTNNB1 (catenin beta 1): S37 yLDsGIHsGATtTAP (in vivo and in vitro); S33 QQQsyLDsGIHsGAT (in vivo and in vitro); T41 GIHsGATtTAPsLsG (in vivo and in vitro)
- RUNX2 (RUNX family transcription factor 2): S118 AELVRTDsPNFLCSV in Runt (in vivo and in vitro)
- YWHAB (tyrosine 3-monooxygenase/tryptophan 5-monooxygenase activation protein beta): S186 FyYEILNsPEKACSL in 14-3-3 (in vitro)
- GNMT (glycine N-methyltransferase): S10 DSVYRtRsLGVAAEG (in vivo)
- MAPT (microtubule associated protein tau): T231 KKVAVVRtPPKsPss (in vitro); S396 GAEIVyKsPVVsGDt (in vivo); S202 sGyssPGsPGtPGsR (in vivo and in vitro); T181 ktPPAPktPPssGEP (in vitro)
- JUN (Jun proto-oncogene, AP-1 transcription factor subunit): T91 SNGHItTtPtPtQFL in Jun (in vivo and in vitro); S73 VGLLkLAsPELERLI in Jun (in vivo and in vitro); S63 kNsDLLtsPDVGLLk in Jun (in vivo and in vitro); T93 GHItTtPtPtQFLCP in Jun (in vivo and in vitro)
- FOXO3 (forkhead box O3): S574 SAkHQQQsPVSQSMQ (in vivo)
- GLE1 (GLE1 RNA export mediator): S99 ssAFsPAsPAtPNGT (in vitro); T102 FsPAsPAtPNGTKGk (in vitro); S93 PKsPDAssAFsPAsP (in vitro); S92 VPKsPDAssAFsPAs (in vitro); S88 QPSFVPKsPDAssAF (in vitro)
- NR3C1 (nuclear receptor subfamily 3 group C member 1): S226 IDENCLLsPLAGEDD in GCR (in vivo and in vitro)
- CDK4 (cyclin dependent kinase 4): T172 YSYQMALtPVVVTLW in Pkinase (in vitro)
- NEIL1 (nei like DNA glycosylase 1): S207 ALQQHRPsPELTLSQ (in vitro); S61 KELRLILsPLPGAQP in Fapy_DNA_glyco (in vitro); S306 KSKATQLsPEDRVED (in vitro)
- EWSR1 (EWS RNA binding protein 1): T79 QPPTGYTtPTAPQAY (in vivo and in vitro)
- SIRT1 (sirtuin 1): S47 DGPGLERsPGEPGGA (in vivo and in vitro); S27 ADREAAssPAGEPLR (in vivo and in vitro); T530 YLSELPPtPLHVsED (in vivo and in vitro)
- PPARG (peroxisome proliferator activated receptor gamma): S112 AIkVEPAsPPYYSEK (in vitro)
- SIRT6 (sirtuin 6): S10 VNYAAGLsPYADKGk (in vivo and in vitro)
- CTBP1 (C-terminal binding protein 1): S422 AHPPHAPsPGQTVkP (in vivo and in vitro)
- STAT6 (signal transducer and activator of transcription 6): S707 IPPYQGLsPEESVNV in STAT6_C (in vivo and in vitro)
- YWHAZ (tyrosine 3-monooxygenase/tryptophan 5-monooxygenase activation protein zeta): S184 FyYEILNsPEKACSL in 14-3-3 (in vivo and in vitro)
